Pathway figure: Hippo Signaling Circuit and Divergent Tissue Growth in Mammalian Eye
Paper: Hippo Signaling Circuit and Divergent Tissue Growth in Mammalian Eye. Kyeong Hwan Moon, et al. Mol Cells. 2018 Apr 30;41(4):257-263. PMC5935098, F3
Text mining of the figure suggests these Homo sapiens genes: RPE, MITF, SOX2, NF2

Caption: Nf2 expression is differentially regulated in the optic neuroepithelial continuum, which shows regional differentiation of proliferation rates. In the post-mitotic RPE, Mitf induces Nf2 expression by directly binding to upstream sequences of the Nf2 gene, triggering Hippo signaling and thereby excluding Yap/Taz from the nucleus. In proliferating RPCs, Sox2 inhibits the expression of Nf2 and, as a consequence, impedes Hippo signaling activity. In CM progenitors, which have the potential to give rise to RPCs and RPE in addition to developing locally into the CB and iris, Yap/Taz is localized to the nucleus, where it induces the expression of Nf2, thereby establishing the NF2-Hippo-Yap/Taz signaling cascade. This feedback regulatory circuit maintains a level of proliferation in CM cells intermediate between that of the RPE and RPCs.
